# L-rhamnose mutarotase
EC 5.1.3.32
Class: Isomerases > Racemases and epimerases > Acting on carbohydrates and derivatives
Systematic name: L-rhamnopyranose 1-epimerase
Also called: rhamnose 1-epimerase; type-3 mutarotase; YiiL

Reaction
* alpha-L-rhamnopyranose = beta-L-rhamnopyranose

Reactions in KEGG
* alpha-L-Rhamnose <=> beta-L-Rhamnose (R10819)

Substrates
* alpha-L-rhamnopyranose

Products
* beta-L-rhamnopyranose

Comment
* The enzyme is specific for L-rhamnopyranose.

Orthologs
* L-rhamnose mutarotase (rhaM, K03534): E. coli rhaM

History
* EC 5.1.3.32 created 2014

References
* Ryu KS et al. NMR application probes a novel and ubiquitous family of enzymes that alter monosaccharide configuration. J Biol Chem 279:25544-8 (2004) PMID:15060078
* Ryu KS et al. Structural insights into the monosaccharide specificity of Escherichia coli rhamnose mutarotase. J Mol Biol 349:153-62 (2005) PMID:15876375
